Organism: Arthrobacter chlorophenolicus A6
Source: RegPrecise 3
Regulator type: Transcription factor
Regulation mode: repressor
Size: 1 genes in 1 operons
Method: comparative genomics reconstruction; positions are relative to the first gene's start codon

Regulated operons:
- mntH. Site: TTTCGGTATGCCTAAA at -61 (score 4.9). Genes: mntH (Achl_3070): Manganese transport protein MntH.

Regulon: MntR regulon
Biological process: Manganese homeostasis
Effector: Manganese ion, (Mn2+)
Regulator family: DtxR
Regulog: MntR - Micrococcineae
